# ZBTB22
Organism: Homo sapiens
Identifier: O15209
Protein name: Zinc finger and BTB domain-containing protein 22

Regulation collected from pathway and interaction resources:
1. E2F4 (Transcription factor E2F4) regulates transcription of ZBTB22 [HTRIdb; PMID 17531812]
2. Binding partners, no direction known: DNAJA3 [HPRD, SPIKE; PMID 16189514, 16713569]; GABARAPL1 [HuRI, IntAct; PMID 32296183]; MCRS1 [HuRI, IntAct; PMID 25416956, 32296183]; UBQLN4 [HPRD, SPIKE; PMID 16169070, 16713569]

Intercellular roles and location: intracellular